# Ras-related protein Rab-41
KEGG ortholog K07896
Symbol: RAB41

## Functional classification
  KEGG Orthology (KO) > Brite Hierarchies > Protein families: signaling and cellular processes > GTP-binding proteins
  GTP-binding proteins > Small (monomeric) G-proteins > Rab Family > Rab6/41 [OT]

## Genes in model organisms
  Homo sapiens (human): RAB41
  Danio rerio (zebrafish): rab41

## References
  Liu S et al. Rab41 is a novel regulator of Golgi apparatus organization that is needed for ER-to-Golgi trafficking and cell growth. PLoS One 8:e71886 (2013) doi:10.1371/journal.pone.0071886
